Pathway figure: Role and Therapeutic Potential of the Integrated Stress Response in Amyotrophic Lateral Sclerosis
Paper: The Role and Therapeutic Potential of the Integrated Stress Response in Amyotrophic Lateral Sclerosis. Elías Marlin, et al. Int J Mol Sci. 2022 Jul;23(14):7823. PMC9321386, F3
Automatic matches of the figure's words to Homo sapiens gene names (unchecked): ELF2, EIF2S1, EIF2S3, EIF2S2, EIF2AK3, EIF2AK2, EIF2AK1, EIF2AK4, PPP1R15A, PPP1R15B, ATF4, DBH, CLLS2, DDIT3

Caption: Strategies to modulate the ISR in ALS experimental models. Pharmacologically, (i) ISR inhibition or exacerbation can be achieved by directly tuning either of the four ISR kinases. Most of the studies are focused on the pharmacological inhibition of PERK with the kinase inhibitor GSK2606414 []. In the last years, other small molecules have been developed to activate/inhibit other ISR kinases, such as GZD824 or Neratinib, that block GCN2. (ii) The levels of eIF2a phosphorylation can also be tuned by inhibiting phospho-eIF2a dephosphorylation. To that aim, ALS studies have focused on the pharmacological inhibition of GADD34, the stress-induced Protein Phosphatase 1 Regulatory Subunit, required for dephosphorylation of eIF2a. Salubrinal [], guanabenz [], or (more recently) sephin1 [] promote the increased phosphorylation of p-eIF2a by targeting the GADD34-PP1 holoenzyme. Finally, (iii) the ISR can be inhibited by using downstream inhibitors of the pathway, such as ISRIB [] or its derivatives (DNL343 [], and ABBV-CLS-7262 []). ISRIB, or its derivatives, promotes the dimerization of eIF2B pentamers and allows the recycling of eIF2-GDP into eIF2-GTP even when eIF2a is phosphorylated. Restoration of eIF2B recycling overrules (at least in part) ISR translational regulation. Two FDA-approved drugs, Trazodone and DBM, display ISRIB-like effects under ISR-inducing conditions. Based on their capacity to tune ISR, the repurposing of these compounds has been tested in neurodegenerative models other than ALSs []. Beyond these ISR-specific drugs, compounds such as metformin that have a broad effect in metabolism can also affect ISR, [] and PBA or TUDCA and a TUDCA-derivative (defined as chemical chaperones that mitigate stress) have been also tested in ALS and in patients [,,,]. In proof of principle studies, the ISR has been modulated using genetic tools/approaches (labeled with dashed blue rectangles to indicate); for instance, the genetic elimination of PERK or the generation of a truncated, inactive version of GADD34 have been used to reduce or enhance the ISR [,]. Also, the elimination of ATF4 and CHOP have been attempted [,] together with the overexpression of the ATF4-target gene ATF3 [] and the removal of the UPR transcription factor XBP1 []. Finally, the intervention with AAV vectors is a very exciting opportunity to reach the correct cell type, as we can discuss below []. Created with BioRender.com.
